Metabolism of Cofactors and Vitamins:Nicotinate and nicotinamide metabolism in an organism that the file does not name
Subsystem of OptFlux repository model iCY1106, a genome-scale metabolic model of an organism that the file does not name. It holds 19 reactions and 13 genes.

1. aspartate dehydrogenase, EC 1.4.1.21
   nad+ + l-aspartate -> 2 H+ + NADH + Iminoaspartate  (cytoplasm)

2. Quinolinate synthase A, EC 2.5.1.72
   H+ + glycerone phosphate + Iminoaspartate -> 2 water + orthophosphate + quinolinate  (cytoplasm)

3. nicotinate-nucleotide diphosphorylase (carboxylating), EC 2.4.2.19
   2 H+ + 5-phospho-alpha-d-ribose 1-diphosphate + quinolinate -> diphosphate + carbon dioxide + nicotinate d-ribonucleotide  (cytoplasm)
   Genes: MA-184-374

4. 5-nucleotidase, EC 3.1.3.5
   H+ + water + nicotinate d-ribonucleotide -> orthophosphate + nicotinate d-ribonucleoside  (cytoplasm)
   Genes: MA-067-367

5. purine-nucleoside phosphorylase, EC 2.4.2.1
   2 H+ + d-ribose 1-phosphate + nicotinate <-> orthophosphate + nicotinate d-ribonucleoside  (cytoplasm)
   Genes: MA-173-30

6. ribosylnicotinamide kinase, EC 2.7.1.22
   orthophosphate + nicotinate d-ribonucleoside -> H+ + water + nicotinate d-ribonucleotide  (cytoplasm)
   Genes: MA-213-473

7. Nicotinamide-nucleotide adenylyltransferase, EC 2.7.7.1
   adenosine 5'-triphosphate + H+ + nicotinate d-ribonucleotide -> diphosphate + deamido-nad(+)  (cytoplasm)
   Genes: MA-210-311

8. NAD[pm] + synthase, EC 6.3.5.1
   adenosine 5'-triphosphate + water + l-glutamine + deamido-nad(+) -> H+ + nad+ + adenosine 5'-monophosphate + diphosphate + l-glutamate  (cytoplasm)
   Genes: MA-213-420

9. nicotinate riboside kinase, EC 2.7.1.173
   adenosine 5'-triphosphate + nicotinate d-ribonucleoside -> H+ + adenosine 5'-diphosphate + nicotinate d-ribonucleotide  (cytoplasm)
   Genes: MA-213-473

10. aspartate dehydrogenase, EC 1.4.1.21
   nicotinamide adenine dinucleotide phosphate + l-aspartate -> 2 H+ + NADPH + Iminoaspartate  (cytoplasm)

11. NAD[c] + diphosphatase, EC 3.6.1.22
   water + nad+ -> 2 H+ + adenosine 5'-monophosphate + nicotinamide d-ribonucleotide  (cytoplasm)
   Genes: MA-073-539

12. 5-nucleotidase, EC 3.1.3.5
   H+ + water + nicotinamide d-ribonucleotide -> orthophosphate + nicotinamide d-ribonucleoside;nicotinamide-beta-riboside  (cytoplasm)
   Genes: MA-067-367

13. purine-nucleoside phosphorylase, EC 2.4.2.1
   2 H+ + d-ribose 1-phosphate + nicotinamide <-> orthophosphate + nicotinamide d-ribonucleoside;nicotinamide-beta-riboside  (cytoplasm)
   Genes: MA-173-30

14. nicotinate riboside kinase, EC 2.7.1.22
   adenosine 5'-triphosphate + nicotinamide d-ribonucleoside;nicotinamide-beta-riboside -> H+ + adenosine 5'-diphosphate + nicotinamide d-ribonucleotide  (cytoplasm)
   Genes: MA-213-473

15. Nicotinamide-nucleotide adenylyltransferase, EC 2.7.7.1
   adenosine 5'-triphosphate + H+ + nicotinamide d-ribonucleotide -> nad+ + diphosphate  (cytoplasm)
   Genes: MA-210-311

16. nicotinamide phosphoribosyltransferase, EC 2.4.2.12
   diphosphate + nicotinamide d-ribonucleotide <-> H+ + 5-phospho-alpha-d-ribose 1-diphosphate + nicotinamide  (cytoplasm)
   Genes: MA-173-165

17. Nicotinate phosphoribosyltransferase, EC 2.4.2.11
   H+ + 5-phospho-alpha-d-ribose 1-diphosphate + nicotinate -> diphosphate + nicotinate d-ribonucleotide  (cytoplasm)
   Genes: MA-174-2

18. NAD[c] + kinase, EC 2.7.1.23
   adenosine 5'-triphosphate + nad+ -> H+ + adenosine 5'-diphosphate + nicotinamide adenine dinucleotide phosphate  (cytoplasm)
   Genes: (MA-090-291) or (MA-189-148) or (MA-323-69)

19. ferredoxin-NADP+ reductase, EC 1.18.1.2
   H+ + nicotinamide adenine dinucleotide phosphate + Reduced ferredoxin -> NADPH + Oxidized ferredoxin  (cytoplasm)
   Genes: MA-120-348

Genes: MA-184-374, MA-174-2, MA-173-30, MA-213-473, MA-067-367, MA-210-311, MA-073-539, MA-213-420, MA-173-165, MA-090-291, MA-189-148, MA-323-69, MA-120-348